Glyceraldehyde-3-phosphate dehydrogenase (gene GAP, UniProt A5ULT9, HMDBP13225); also called GAPDH, NAD(P)-dependent glyceraldehyde-3-phosphate dehydrogenase

Organism: Methanobrevibacter smithii ATCC 35061
EC: 1.2.1.59
Domains: Gp_dh_C (PF02800), DapB_N (PF01113)

Reactions
reaction R01061 (experimental data)

Pathways
Biosynthesis of amino acids (map01230); Biosynthesis of secondary metabolites (map01110); Carbon metabolism (map01200); glycolysis; Glycolysis / Gluconeogenesis (map00010); Microbial metabolism in diverse environments (map01120)

Gene Ontology
Biological process: lysine biosynthetic process via diaminopimelate; glycolysis
Cellular component: cytoplasm
Molecular function: NADP binding; NAD binding; glyceraldehyde-3-phosphate dehydrogenase (NAD+) (phosphorylating) activity; 4-hydroxy-tetrahydrodipicolinate reductase; glyceraldehyde-3-phosphate dehydrogenase (NADP+) (phosphorylating) activity

References
PMID 17563350